Virus–Host Interplay in Junín Mammarenavirus Infection
The Virus–Host Interplay in Junín Mammarenavirus Infection. Giovanna Lucrecia Gallo, et al. Viruses. 2022 Jun;14(6):1134. PMC9228484, F2

Host factors contributing to JUNV replication, assembly and budding processes. The JUNV genome is enwrapped by multiple copies of the viral nucleoprotein (NP), forming viral ribonucleoprotein complexes (vRNP), also known as nucleocapsids, which tightly associate to the viral L RNA-dependent RNA polymerase. They constitute the biologically active units for transcription of subgenomic viral messenger RNA (mRNA) as well as for viral genome replication. Both events take place in discrete puncta structures within the cytoplasm called replication–transcription complexes (RTCs). Several host factors, such as extracellular-signal-regulated kinases 1 and 2 (ERK1/2), inosine-5′-monophosphate dehydrogenase 2 (IMPDH2) and DEAD-box helicase 3 (DDX3) were described to contribute to JUNV RNA synthesis. The stress granule (SG)-associated Ras GTPase-activating protein-binding protein 1 (G3BP1), a phosphorylation-dependent endoribonuclease that modulates RNA metabolism, concentrates in cytoplasmic punctuated structures and colocalizes with NP, presumably being recruited to RTCs. Other targets, such as heterogeneous nuclear ribonucleoproteins (hnRNPs), relocate to the cytoplasm, associate to NP and facilitate viral propagation. However, it is still not clear whether they specifically interfere in the viral replication step. JUNV translation also takes place in the cytoplasm and critically depends on eukaryotic initiation factor 4G (eIF4G) but displays a low dependence on the cap-binding initiation factor eIF4E. Glycoprotein precursor (GPC) intracellular transport through the ER–Golgi pathway is aided by host factors ADP-ribosylation factor 1 (ARF-1), a GTP-binding protein involved in trafficking within the ER–Golgi complex, and ER–Golgi Intermediate Compartment 53 kDa protein (ERGIC-53), which functions as a cargo receptor for delivery of the GPC to budding sites. The adequate incorporation of GP into virions also depends on the lipid profile at the plasma membrane, affected by variations in the content of cholesterol and lipid-rafts microdomains. The viral Z matrix protein is the main force driving virus budding and release. This protein hijacks several host targets, such as IMPDH2 and the ATP-synthase ATP5B, to facilitate viral egress and complete the viral cycle. Components of the host endosomal sorting complex required for transport (ESCRT), including tumor susceptibility gene 101 protein (Tsg-101) and vacuolar protein sorting 4A or 4B (VPS4A/B), are also strictly required to sustain JUNV budding.

Possible Homo sapiens genes, matched automatically to the figure's text: IMPDH2, G3BP1, ARF1, TSG101, VPS4A, VPS4B
Possible Mus musculus genes, matched automatically to the figure's text: Impdh2, G3bp1, Arf1, Tsg101, Vps4a, Vps4b
